# prostaglandin reductase 3
KEGG ortholog K07119
Symbol: PTGR3, ZADH2
EC: 1.3.1.48

## Reactions catalysed
  Leukotriene B4 + NAD+ <=> 12-Keto-leukotriene B4 + H+ + NADH (R03863)
  Leukotriene B4 + NADP+ <=> 12-Keto-leukotriene B4 + H+ + NADPH (R03864)
  (5Z)-11alpha-Hydroxy-9,15-dioxoprostanoate + NAD+ <=> (5Z,13E)-11alpha-Hydroxy-9,15-dioxoprost-5,13-dienoate + NADH + H+ (R04556)
  (5Z)-11alpha-Hydroxy-9,15-dioxoprostanoate + NADP+ <=> (5Z,13E)-11alpha-Hydroxy-9,15-dioxoprost-5,13-dienoate + NADPH + H+ (R04557)
  11alpha-Hydroxy-9,15-dioxoprostanoate + NAD+ <=> (13E)-11alpha-Hydroxy-9,15-dioxoprost-13-enoate + NADH + H+ (R13041)
  11alpha-Hydroxy-9,15-dioxoprostanoate + NADP+ <=> (13E)-11alpha-Hydroxy-9,15-dioxoprost-13-enoate + NADPH + H+ (R13042)

## Pathways
  Arachidonic acid metabolism (map00590)

## Functional classification
  Enzymes > 1. Oxidoreductases > 1.3  Acting on the CH-CH group of donors > 1.3.1  With NAD+ or NADP+ as acceptor > 1.3.1.48  13,14-dehydro-15-oxoprostaglandin 13-reductase

## Genes in model organisms
  Homo sapiens (human): PTGR3
  Mus musculus (house mouse): Ptgr3
  Rattus norvegicus (rat): Ptgr3

## Cross-references
  GO: 0047522

## References
  Yu YH et al. Prostaglandin reductase-3 negatively modulates adipogenesis through regulation of PPARgamma activity. J Lipid Res 54:2391-9 (2013) doi:10.1194/jlr.M037556
